Pathway: glycine biosynthesis
Organism: Pelodictyon phaeoclathratiforme (strain DSM 5477 / BU-1)

Class: Amino-acid biosynthesis

Sub-pathway: glycine from L-serine
Step 1 of 1: Serine hydroxymethyltransferase, gene glyA (Ppha_0727), UniProt B4SE31, EC 2.1.2.1
  (6R)-5,10-methylene-5,6,7,8-tetrahydrofolate + glycine + H2O = (6S)-5,6,7,8-tetrahydrofolate + L-serine [RHEA:15481]
  Cofactors: pyridoxal 5'-phosphate
  Location: Cytoplasm
  Evidence for the pathway: by sequence model
